Relations of Homo sapiens SLC16A11 in Comparative Toxicogenomics Database, through Pathway Commons

SLC16A11 is affected by Licochalcone B [PMID 33647349]; N-Nitrosopyrrolidine [PMID 32234424]; Resveratrol [PMID 23557933]; aristolochic acid A [PMID 33212167]; benzo[a]pyrene [PMID 27901495]; disodium selenite [PMID 18175754]; fonofos [PMID 22847954]; iron dichloride [PMID 35984750]; parathion [PMID 22847954]; tebuconazole [PMID 30458266]; terbufos [PMID 22847954]; triclosan [PMID 34523531]; urethane [PMID 28818685]; valproic acid [PMID 25979313].